MNXR105611: Y+LAT2 Utilized transport

Reaction: L-citrulline (MNXM732471) [side 1] + L-arginine (MNXM739527) [side 2] = L-citrulline (MNXM732471) [side 2] + L-arginine (MNXM739527) [side 1]
Mass and charge balanced. Transport between compartments.
Compounds:
- L-citrulline (MNXM732471; chebi:57743), C6H13N3O3, charge 0, SMILES NC(=O)NCCC[C@H]([NH3+])C(=O)[O-]
- L-arginine (MNXM739527; chebi:32682), C6H15N4O2, charge 1, SMILES NC(=[NH2+])NCCC[C@H]([NH3+])C(=O)[O-]

The same reaction in each source database:
- BiGG r1669 (Y+LAT2 Utilized transport): L-Arginine [cytosol] + L-Citrulline [extracellular] = L-Citrulline [cytosol] + L-Arginine [extracellular]
